# (6E)-8-oxogeraniol:NADP+ oxidoreductase
KEGG reaction R09929

[Equation]
(6E)-8-Oxogeraniol + NADP+ <=> (6E)-8-Oxogeranial + NADPH + H+

[Compounds]
NADPH (C00005, C21H30N7O17P3)
NADP+ (C00006, C21H29N7O17P3)
H+ (C00080, H)
(6E)-8-Oxogeranial (C17622, C10H14O2)
(6E)-8-Oxogeraniol (C20223, C10H16O2)

[Substrate-product pairs]
NADPH / NADP+ (RC00001)
(6E)-8-Oxogeranial / (6E)-8-Oxogeraniol (RC00649)

[Enzymes]
8-hydroxygeraniol dehydrogenase (EC 1.1.1.324)

[Comment]
the second step of two-step reaction (see R08499, R09928+R09929)

[Cross-references]
RHEA: 32618
